Vitamin B5 (pantothenate) metabolism

Organism: Homo sapiens
Source: Reactome R-HSA-199220; GO: pantothenate metabolic process (GO:0015939)

Vitamin B5 ((R)-pantothenate, PanK), is an essential precursor for the synthesis of the metabolic cofactor Coenzyme A (CoA-SH) (Robishaw and Neely 1985) and is the prosthetic group of acyl carrier protein (ACP) (Joshi et al. 2003). The name pantothenate is from the Greek “pantothen”, "from everywhere". Both pantothenate and CoA-SH are found in nearly every foodstuff and in the gut microbiome. CoA-SH itself is readily degraded in the gut and in extracellular fluids within the body. No processes are known to transport it across plasma membranes. Instead, individual cells take up PanK, which is stable in the extracellular environment, to synthesize CoA-SH for their own use. Within a cell, distinct groups of CoA-SH-requiring reactions occur in the cytosol, mitochondrial matrix, and peroxisomes, and controlling CoA pool size in each location plays a major role in regulating and integrating cellular metabolic processes. Control is achieved by selective degradation, synthesis, and transport of CoA within a cell (Cavestro et al. 2023, Naquet et al. 2020). The reactions annotated here provide an incomplete description of these processes, as key steps remain incompletely understood.
References, PMID: 2981478, 12815048

Part of: Metabolism of water-soluble vitamins and cofactors
Contains the pathways:
- Coenzyme A biosynthesis

Steps, following the curated links (steps without a link are placed after those that make their inputs):

Reaction 1: NUDT8 hydrolyzes CoA-SH to PPANT
H2O + CoA => PPANT + 2 H+ + PAP
Takes place in: mitochondrial matrix
Catalyst: NUDT8, coenzyme A diphosphatase activity (EC 3.6.1.77)
Human NUDT8 protein has not been characterized experimentally. Its mitochondrial localization and ability to hydrolyze Coenzyme A (CoA-SH) to (R)-4'-phosphopantetheine (PPANT) and adenosine 3',5'-bisphosphate (PAP) are inferred from properties of Nudt8, its mouse ortholog (Kerr et al. 2019).
Where:
  CoA = coenzyme A(4-)
  PPANT = D-pantetheine 4'-phosphate(2-)
  PAP = adenosine 3',5'-bismonophosphate(4-)
References, PMID: 31004344
Followed by: step 2

Reaction 2: PANK4 hydrolyzes PPANT to pantetheine
PPANT + H2O => Pantetheine + Pi
Takes place in: cytosol
Catalyst: PANK4, phosphatase activity (EC 3.1.3)
Cytosolic PANK4 hydrolyzes (R)-4'-phosphopantetheine (PPANT) to pantetheine (Huang et al. 2016). This reaction, coupled to the hydrolysis of CoA-SH mediated by NUDT enzymes, could play a role in rapidly reducing cellular CoA levels in response to changes in requirements for energy metabolism (Naquet et al. 2020).
References, PMID: 27322068, 32234503
Follows, from another pathway: 3xPPCDC:3FMN decarboxylates PPC (in Coenzyme A biosynthesis)

Reaction 3: Vanin hydrolyses pantetheine to PanK, 2AET
Pantetheine => 2AET + PanK
Takes place in: extracellular region
Catalyst: VNN1,VNN2 [plasma membrane], pantetheine hydrolase activity (EC 3.5.1.92)
Vanin (VNN1) is a membrane pantetheine hydrolase or pantetheinase (EC 3.56.1.-) (Maras et al. 1999, Martin et al. 2001), part of a cluster of three human orthologous genes (VNN1, VNN2, VNN3) on Chr. 6q22-24 (Kaskow et al. 2012, Boersma et al. 2014). VNN3 is a pseudogene in humans. Vanins catalyse the hydrolysis of pantetheine to pantothenic acid (PanK, vitamin B5) and cysteamine (2AET), a powerful anti-oxidant. PanK is the initial substrate for the synthesis of Coenzyme A (CoA-SH).
Mouse Vnn1 has been shown to be GPI-anchored to the outer face of the plasma membrane. Sequence motifs conserved with human VNN1 and VNN2 supports the inference that the human proteins are similarly anchored (Aurand-Lions et al. 1996; Naquet et al. 2020), so the enzymes are annotated as acting on extracellular panthetheine to generate extracellular PanK and 2AET.
Where:
  2AET = cysteaminium
  PanK = (R)-pantothenate
  VNN1,VNN2 = any of VNN1, VNN2
References, PMID: 25478849, 22155241, 8934567, 10567687, 32234503, 11491533
Follows, from another pathway: PANK1/3 phosphorylate PanK (in Coenzyme A biosynthesis)

Reaction 4: SLC5A6 cotransports extracellular PanK and 2Na+ to cytosol
2 Na+ [extracellular region] + PanK [extracellular region] => 2 Na+ [cytosol] + PanK [cytosol]
Catalyst: SLC5A6:PDZD11 [plasma membrane], sodium-dependent multivitamin transmembrane transporter activity
The plasma membrane-associated transport protein SLC5A6 (SMVT) mediates the uptake of one molecule of pantothenate (PanK) and two sodium ions from the extracellular space to the cytosol. Limited Northern blotting studies suggest that SLC5A6 is widely expressed, and abundant in placenta and small intestine, consistent with studies in the rat that show a broad tissue distribution (Prasad et al. 1998), consistent with a role for this transporter both for pantothenate uptake from the gut lumen and from the blood into tissues of the body. SLC5A6 also mediates the uptake of biotin and lipoate (Prasad et al. 1999, Wang et al. 1999). PDZ domain-containing protein 11 (PDZD11 aka AIPP1) is a cytosolic protein with a single PDZ domain which can bind to the C-terminal class 1 PDZ binding motif of SLC5A6, resulting in a significant induction of vitamin uptake over that with SLC5A6 alone (Said et al. 2011).
Where:
  SLC5A6:PDZD11 = complex of SLC5A6, PDZD11
References, PMID: 10329687, 10334869, 21183659, 9516450
Leads on, in another pathway, to: PANK1/3 phosphorylate PanK (in Coenzyme A biosynthesis); PANK2 phosphorylates PanK (in Coenzyme A biosynthesis)

Reaction 5: ENPPs hydrolyse CoA-SH to PPANT, PAP
H2O + CoA-SH => PPANT + PAP
Takes place in: extracellular region
Catalyst: 2xENPP1, 2xENPP2, 2xENPP3 [plasma membrane], hydrolase activity (EC 3)
Coenzyme A (CoA-SH) in serum can be hydrolysed by ectonucleotide pyrophosphatases (ENPPs) (Goding et al. 2003), which have pantothenate kinase activity. The products of this are adenosine 3',5'-bismonophosphate (PAP) and 4′-phosphopantetheine (PPANT), which is able to translocate into cells providing an alternative source for intracellular coenzyme A biosynthesis (Srinivasan et al. 2015).
Where:
  CoA-SH = coenzyme A(4-)
  2xENPP1, 2xENPP2, 2xENPP3 = any of 2xENPP1, 2xENPP2, 2xENPP3
  2xENPP1 = complex of 2 ENPP1
  2xENPP2 = complex of 2 ENPP2
  2xENPP3 = complex of 2 ENPP3
References, PMID: 12757929, 26322826

Reaction 6: PPANT translocates from extracellular region to cytosol
PPANT [extracellular region] => PPANT [cytosol]
4-phosphopantetheine (PPANT) is a biologically stable molecule able to translocate through the cell membranes (Srinivasan et al. 2015).
References, PMID: 26322826

Reaction 7: ADP(in) + CoA(out) => ADP(out) + CoA(in)
CoA-SH [cytosol] + ADP [mitochondrial matrix] => ADP [cytosol] + CoA [mitochondrial matrix]
Catalyst: SLC25A42 [mitochondrial inner membrane], coenzyme A transmembrane transporter activity
SLC25A42 associated with the inner mitochondrial membrane mediates the exchange of cytosolic CoA-SH for mitochondrial ADP. In vitro, SLC25A42 also shows a high transport affinity for dephospho-CoA (DP-CoA), and adenosine 3′,5′-diphosphate (PAP), not annotated here (Cavestro et al. 2023, Fiermonte et al. 2009).
References, PMID: 19429682, 36983025
Follows, from another pathway: COASY phosphorylates DP-CoA (in Coenzyme A biosynthesis)

Reaction 8: Phosphopantetheine conjugation of the ACP domain of FAS
CoA-SH + FASN => FASN {O-phosphopantetheine-L-serine at 2156} + PAP
Takes place in: cytosol
Catalyst: AASDHPPT, holo-[acyl-carrier-protein] synthase activity (EC 2.7.8.7)
Cytosolic AASDHPPT (alpha-aminoadipic semialdehyde dehydrogenase-phosphopantetheinyl transferase) catalyzes the transfer of a phosphopantetheine moiety from coenzyme A to serine 2156 within the ACP domain of FAS (fatty acyl synthase). Only a single human enzyme with phosphopantetheinyl transferase activity has been identified, and its broad substrate specificity suggests that it may be responsible as well for the postranslational modification of enzymes of lysine catabolism (Joshi et al. 2003; Praphanphoj et al. 2001).
References, PMID: 11286508, 12815048
Follows, from another pathway: Transcriptional activation of FASN monomer gene by ChREBP:MLX (in ChREBP activates metabolic gene expression); COASY phosphorylates DP-CoA (in Coenzyme A biosynthesis)

Reaction 9: CoA(out) <=> CoA(in)
CoA-SH [cytosol] => CoA [mitochondrial matrix]
Catalyst: SLC25A16 [mitochondrial inner membrane], coenzyme A transmembrane transporter activity
Graves disease carrier protein (SLC25A16), associated with the inner mitochondrial membrane, mediates the transport of cytosolic coenzyme A (CoA-SH) into the mitochondrial matrix. Evidence for this event is indirect. The protein has sequence motifs expected for a transport protein, and yeast cells deficient in its homologue, Leu5p, fail to accumulate mitochondrial CoA-SH and can be rescued by expression of SLC25A16, providing genetic evidence for a transport activity. At the same time, neither the yeast nor the human protein has been shown directly to function as a transporter (Prohl et al. 2001, Leonardi et al. 2007, Naquet et al. 2020).
References, PMID: 17242360, 11158296, 32234503
Follows, from another pathway: COASY phosphorylates DP-CoA (in Coenzyme A biosynthesis)

Participating genes (sub-pathways included) (20): AASDHPPT, COASY, DCAKD, ENPP1, ENPP2, ENPP3, FASN, NUDT8, PANK1, PANK2, PANK3, PANK4, PDZD11, PPCDC, PPCS, SLC25A16, SLC25A42, SLC5A6, VNN1, VNN2